ADAM2: pathway-derived functional interactions
Reactome functional interaction network. Organism: Homo sapiens.

ADAM2 is functionally linked, without direction, to [same complex, shared input] B4GALT1, ITGA9, ITGB1, OVGP1, ZP1, ZP2, ZP3, ZP4.
ADAM2 is functionally linked, without direction, to [same complex] ADAM20, ADAM21, ADAM30.